Category: Stevens-Johnson Syndrome
Organism: Homo sapiens
Source: DisGeNet, disease

Members (30):
1. ALB, CAV1, CELF2, COPS5, CSF3, CTNNB1, CUL1, CUL4A, DERL1, ELMO1, EP300, FBXO6, HLA-A, HLA-B, HLA-C, IFNA2, IFNG, IKZF1, MIF, NEDD4, NOS2, NUCB1, PARP1, PML, PSMC5, PTGER3, PTGIS, RB1, RBX1, VCP